Relations of Homo sapiens METTL1 in PhosphoSitePlus, through Pathway Commons

METTL1 has its phosphorylation controlled by AKT1 [PMID 15861136, 19276368, 21712546, 21983960, 22424773, 22496350 and 14 more]; RPS6KA1 [PMID 15861136, 19276368, 21712546, 21983960, 22424773, 22496350 and 14 more].